MNXR183702: reaction in the MetaNetX namespace

Reaction: (7Z,10Z,13Z,16Z)-docosatetraenoyl-CoA + 2 FERROCYTOCHROME-B5 + O2 = (4Z,7Z,10Z,13Z,16Z)-docosapentaenoyl-CoA + 2 FERRICYTOCHROME-B5 + 2 H2O
Not balanced or not checked.
Compounds:
- (7Z,10Z,13Z,16Z)-docosatetraenoyl-CoA (MNXM1104760; chebi:73856), C43H66N7O17P3S, charge -4, SMILES CCCCC/C=C\C/C=C\C/C=C\C/C=C\CCCCCC(=O)SCCNC(=O)CCNC(=O)[C@H](O)C(C)(C)COP(=O)([O-])OP(=O)([O-])OC[C@H]1O[C@@H](N2C=NC3=C2N=CN=C3N)[C@H](O)[C@@H]1OP(=O)([O-])[O-]
- FERROCYTOCHROME-B5 (MNXM726613; seedM:cpd27031), C34H30FeN4O4*, charge -2, SMILES [*][Fe-2]123N4C5=CC6=C(C=C)C(C)=C(C=C7C(C)=C(CCC(=O)[O-])C(=[N+]71)[CH+]C1=C(CCC(=O)[O-])C(C)=C(C=C4C(C=C)=C5C)N12)N63
- O2 (MNXM735438; chebi:15379), O2, charge 0, SMILES O=O
- (4Z,7Z,10Z,13Z,16Z)-docosapentaenoyl-CoA (MNXM1106061; chebi:76368), C43H64N7O17P3S, charge -4, SMILES CCCCC/C=C\C/C=C\C/C=C\C/C=C\C/C=C\CCC(=O)SCCNC(=O)CCNC(=O)[C@H](O)C(C)(C)COP(=O)([O-])OP(=O)([O-])OC[C@H]1O[C@@H](N2C=NC3=C2N=CN=C3N)[C@H](O)[C@@H]1OP(=O)([O-])[O-]
- FERRICYTOCHROME-B5 (MNXM726595; seedM:cpd27029), C34H30FeN4O4*, charge -1, SMILES [*][Fe-]123N4C5=CC6=C(C=C)C(C)=C(C=C7C(C)=C(CCC(=O)[O-])C(=[N+]71)[CH+]C1=C(CCC(=O)[O-])C(C)=C(C=C4C(C=C)=C5C)N12)N63
- H2O (WATER; mnx:WATER), H2O, charge 0, SMILES [H]O[H]

The same reaction in each source database:
- ModelSEED rxn40842: O2 + 2 H+ + (7Z,10Z,13Z,16Z)-Docosatetraenoyl-CoA + 2 FERROCYTOCHROME-B5 = 2 H2O + (4Z,7Z,10Z,13Z,16Z)-Docosapentaenoyl-CoA + 2 FERRICYTOCHROME-B5
